MNXR172676: homomethionine N-monooxygenase

Reaction: CO2 + 5-(methylsulfanyl)pentanal oxime + 3 H2O = dihomomethionine + 2 O2
Not balanced or not checked.
Compounds:
- CO2 (MNXM13; chebi:16526), CO2, charge 0, SMILES O=C=O
- 5-(methylsulfanyl)pentanal oxime (MNXM487796; chebi:50700), C6H13NOS, charge 0, SMILES CSCCCCC=NO
- H2O (WATER; mnx:WATER), H2O, charge 0, SMILES [H]O[H]
- dihomomethionine (MNXM730704; chebi:50710), C7H15NO2S, charge 0, SMILES CSCCCCC(N)C(=O)O
- O2 (MNXM735438; chebi:15379), O2, charge 0, SMILES O=O
EC numbers: 1.14.14.42 (homomethionine N-monooxygenase)

The same reaction in each source database:
- SABIO-RK 14867: 2 O2 + Dihomomethionine = 3 H2O + CO2 + 5-Methylthiopentanaldoxime
